UDP-N-acetyl-alpha-D-glucosamine biosynthesis in Clostridium botulinum (strain ATCC 19397 / Type A)

Class: Nucleotide-sugar biosynthesis

Sub-pathway: N-acetyl-alpha-D-glucosamine 1-phosphate from alpha-D-glucosamine 6-phosphate (route II)
Step 2 of 2: Bifunctional protein GlmU, gene glmU (CLB_3626), UniProt A7FPK2, EC 2.7.7.23, 2.3.1.157
  alpha-D-glucosamine 1-phosphate + acetyl-CoA = N-acetyl-alpha-D-glucosamine 1-phosphate + CoA + H(+) [RHEA:13725]
  N-acetyl-alpha-D-glucosamine 1-phosphate + UTP + H(+) = UDP-N-acetyl-alpha-D-glucosamine + diphosphate [RHEA:13509]
  Cofactors: Mg(2+)
  Location: Cytoplasm
  Function: Catalyzes the last two sequential reactions in the de novo biosynthetic pathway for UDP-N-acetylglucosamine (UDP-GlcNAc). The C-terminal domain catalyzes the transfer of acetyl group from acetyl coenzyme A to glucosamine-1-phosphate (GlcN-1-P) to produce N-acetylglucosamine-1-phosphate (GlcNAc-1-P), which is converted into UDP-GlcNAc by the transfer of uridine 5-monophosphate (from uridine 5-triphosphate), a reaction catalyzed by the N-terminal domain.
  Evidence for the pathway: by sequence model

Sub-pathway: UDP-N-acetyl-alpha-D-glucosamine from N-acetyl-alpha-D-glucosamine 1-phosphate
Step 1 of 1: Bifunctional protein GlmU, gene glmU (CLB_3626), UniProt A7FPK2, EC 2.7.7.23, 2.3.1.157
  alpha-D-glucosamine 1-phosphate + acetyl-CoA = N-acetyl-alpha-D-glucosamine 1-phosphate + CoA + H(+) [RHEA:13725]
  N-acetyl-alpha-D-glucosamine 1-phosphate + UTP + H(+) = UDP-N-acetyl-alpha-D-glucosamine + diphosphate [RHEA:13509]
  Cofactors: Mg(2+)
  Location: Cytoplasm
  Evidence for the pathway: by sequence model
